Receptor: PCDHA2
Organism: Homo sapiens
Protein name: Protocadherin alpha-2

Ligands in cell-cell communication lists:
PCDHA2 (Protocadherin alpha-2): listed by CellChatDB v2; PCDH signalling; cell-cell contact; PMID 35253643, 32694982
PCDHGB1 (Protocadherin gamma-B1): listed by NicheNet v1; predicted